Pathway figure: Wnt signaling pathways and the targets of their inhibitors
Paper: Wnt Signaling Inhibitors as Therapeutic Approach in Ischemic Heart Disease. Barbora Boťanská Svetláková, et al. Molecules. 2024 Dec;29(24). PMC11677181, F1
Text mining of the figure suggests these Homo sapiens genes: DAAM1, RHOA, ROCK2, JUN, PORCN, TNKS, APC, CTNNB1

Caption: Wnt signaling pathways and the targets of their inhibitors. Abbreviations: Wnt—Wnt protein; Sfrp—secreted Frizzled-related protein; Dkk—Dickkopf family of secreted proteins; Wif—Wnt inhibitory factor; ROR2—receptor tyrosine kinase-like orphan receptor 2; PORCN—porcupine; Dvl—Disheveled; Rac—Rac protein kinase; JNK—c-Jun N-terminal kinase; Jun—Jun Proto-Oncogene; AP-1 —Transcription Factor Subunit; Daam1—Disheveled-associated activator of morphogenesis 1; RhoA—Ras homolog family member A; ROCK2—Rho-associated coiled-coil–containing protein kinase 2; PLC—phospholipase C; PIP2—phosphatidylinositol 4,5-bisphosphate; DAG—1,2-diacylglycerol; IP3—inositol 1,4,5-triphosphate; PKC—protein kinase-C; CAMKII—calmodulin-dependent protein kinase II; NFAT—nuclear factor of activated T cells; TNKS—tankyrase; Ck1—casein kinase 1; APC—adenomatous polyposis coli protein; GSK3 β—glycogen synthase kinase 3β; CBP—CREB binding protein; TCF/LEF—TCF/LEF transcription factors. Yellow color represents components of Planar cell polarity pathway, red color represents components of Ca2+-dependent Wnt signaling, blue color represents components of canonical Wnt signaling pathway, and gray arrows represent inhibitors of Wnt signaling and their site of action. More details are provided in the text
